Coenzyme A biosynthesis in Listeria monocytogenes serotype 4b (strain F2365)

Class: Cofactor biosynthesis

Sub-pathway: CoA from (R)-pantothenate
Step 1 of 5: Pantothenate kinase, gene coaA (LMOf2365_0944), UniProt Q721P1, EC 2.7.1.33
  (R)-pantothenate + ATP = (R)-4'-phosphopantothenate + ADP + H(+) [RHEA:16373]
  Location: Cytoplasm
  Evidence for the pathway: by sequence model
Step 1 of 5: Type III pantothenate kinase, gene coaX (LMOf2365_0232), UniProt Q724J2, EC 2.7.1.33
  (R)-pantothenate + ATP = (R)-4'-phosphopantothenate + ADP + H(+) [RHEA:16373]
  Cofactors: NH4(+), K(+)
  Location: Cytoplasm
  Evidence for the pathway: by sequence model
Step 4 of 5: Phosphopantetheine adenylyltransferase, gene coaD (LMOf2365_2083), UniProt Q71XW2, EC 2.7.7.3
  (R)-4'-phosphopantetheine + ATP + H(+) = 3'-dephospho-CoA + diphosphate [RHEA:19801]
  Cofactors: Mg(2+)
  Location: Cytoplasm
  Function: Reversibly transfers an adenylyl group from ATP to 4'-phosphopantetheine, yielding dephospho-CoA (dPCoA) and pyrophosphate.
  Evidence for the pathway: by sequence model
Step 5 of 5: Dephospho-CoA kinase, gene coaE (LMOf2365_1585), UniProt Q71ZA4, EC 2.7.1.24
  3'-dephospho-CoA + ATP = ADP + CoA + H(+) [RHEA:18245]
  Location: Cytoplasm
  Evidence for the pathway: by sequence model
